Regulated operon: sacXY
Organism: Bacillus subtilis 168
Source: DBTBS 4.1

Genes
Genes Synonyms Direction Genome position Function COG ID
sacX sacS + 3942234..3943613 COG1263G
sacY sacS + 3943667..3944509 COG3711K

Operon evidence: lacZ gene fusion
Reference: Zukowski MM, et al. (1990), Glaser P, et al. (1990), Crutz AM & Steinmetz M (1992)
Comments: Binding of SacT (at low sucrose concentration) and by both SacT and SacY (at higher concentrations) to the ribonucleic antiterminator (RAT) sequence prevents formation of the terminator in the sacXY promoter, allowing transcription of the downstream sequence.

Promoters

Binding factor Regulation Location Absolute position Binding seq.(cis-element) Experimental evidence
DegU Positive -112:-56 3941835..3941891 GTCTTAAAGGTTTTTTTCATTCTAAGAACACCACACACAACCTTTTTCCCATCCATT Crutz AM & Steinmetz M (1992): DB RG DP
SacT Positive +19:+61 3941965..3942007 TATGGCGGGATTGTGACTGGGCAGGCAGGCAAGACCCAATGAT Tortosa P, et al. (1995): RG SDM DP
SacY Positive +19:+61 3941965..3942007 TATGGCGGGATTGTGACTGGGCAGGCAGGCAAGACCCAATGAT Tortosa P, et al. (1995): RG SDM DP
SigA Promoter -48:+20 3941899..3941966 CTTTTCATACTATTGCTATACAGCCATGAACAGCATAAAATGAACGTTATTACAGTTATCACCACATA Crutz AM & Steinmetz M (1992): PE

Terminator

Terminator sequence Absolute position Position from stop codon Free energy [kcal/mol] Downstream of
AAAAACGCTTTTGATCATCTCAAAAGCGTTTTTTTATCTGATT
     >>>>>>>>>     <<<<<<<<<
3944523..3944545
14..36
-13.4
sacY
ATTCTCATGCTCCGTCGTCGACGCGGGCATTTTTGTCATTTTCA
       >>>>>>>>>   <<<<<<<<<<
3942102..3942123
-1511..-1490
-13.1
sacX
